# polyporic acid synthase
EC 6.4.1.11
Class: Ligases > Forming carbon-carbon bonds > Ligases that form carbon-carbon bonds (only sub-subclass identified to date)
Systematic name: 3-phenyl-2-oxopropanoate:3-phenyl-2-oxopropanoate ligase (polyporic acid-forming)
Also called: polyporic acid synthetase; corA (gene name); hapA1 (gene name); hapA2 (gene name)

[Reaction]
* 2 ATP + 2 3-phenyl-2-oxopropanoate = 2 AMP + 2 diphosphate + polyporic acid (overall reaction)
* (1a) ATP + 3-phenyl-2-oxopropanoate + [polyporic acid synthase] = AMP + diphosphate + 3-pheny-2-oxopropanoyl-[polyporic acid synthase]
* (1b) ATP + 3-phenyl-2-oxopropanoate + 3-pheny-2-oxopropanoyl-[polyporic acid synthase] = AMP + diphosphate + polyporic acid + [polyporic acid synthase]

[Reactions in KEGG]
* 2 ATP + 2 Phenylpyruvate <=> 2 AMP + 2 Diphosphate + Polyporic acid (R13509)
* ATP + Phenylpyruvate + Peptidyl-carrier protein <=> AMP + Diphosphate + 3-Pheny-2-oxopropanoyl-[pcp] (R13510)
* ATP + Phenylpyruvate + 3-Pheny-2-oxopropanoyl-[pcp] <=> AMP + Diphosphate + Polyporic acid + Peptidyl-carrier protein (R13511)

[Substrates]
* ATP; 3-phenyl-2-oxopropanoate; [polyporic acid synthase]; 3-pheny-2-oxopropanoyl-[polyporic acid synthase]

[Products]
* AMP; diphosphate; polyporic acid; 3-pheny-2-oxopropanoyl-[polyporic acid synthase]; [polyporic acid synthase]

[Pathways]
* Phenylalanine metabolism (map00360)

[Comment]
* Requires Mg2+. The enzyme, found in mushrooms of the Basidiomycota and Ascomycota phyla, is a non-ribosomal peptide synthase-like enzyme comprising three domains - an adelylation (A) domain, an ayl-carrier protein (ACP) domain, and a thioesterase (TE) domain. The enzyme activates 3-phenyl-2-oxopropanoate by adenylation and catalyses the dimerization/cyclization of two such molecules to form polyporic acid. Polyporic acid is a precursor for assorted metabolites produced by the fungi, such as the corticins.

[Orthologs]
* polyporic acid synthase (corA, hapA1_2, K28353)

[History]
* EC 6.4.1.11 created 2025

[References]
* Lawrinowitz S et al. Blue Light-Dependent Pre-mRNA Splicing Controls Pigment Biosynthesis in the Mushroom Terana caerulea. Microbiol Spectr 10:e0106522 (2022) PMID:36094086
* Seibold PS et al. Bifurcate evolution of quinone synthetases in basidiomycetes. Fungal Biol Biotechnol 10:14 (2023) PMID:37400920
